MNXR202144: reaction in the MetaNetX namespace

Reaction: UTP (MNXM1101474) + N-acetyl-D-glucosamine (MNXM1105935) = UDP (MNXM1102128) + N-acetyl-beta-D-glucosamine 6-phosphate (MNXM1364174) + H(+) (MNXM1)
Mass and charge balanced.

The same reaction in each source database:
- Rhea 74659: N-acetyl-D-glucosamine + UTP = N-acetyl-D-glucosamine 6-phosphate + UDP + H(+)
